the igf-1 receptor and longevity

Organism: Homo sapiens
Source: BioCarta (as imported by the Pathway Interaction Database) longevitypathway

Outcomes:
- superoxide release: positive regulators: SHC/GRB2/SOS-1 {active}
- cell survival: positive regulators: SOD/catalase
- cell survival: positive regulators: FKHRL1 (FOXO3)
- cell survival: negative regulators: ROS
- degradation: positive regulators: SOD/catalase

Steps (the source gives no order; links and order are inferred where one step's product is used by another):

(1) Complex assembly
Inputs: IGF-1R-alpha/IGF-1R-alpha/IGF-1R-beta/IGF-1R-beta/IRS-1 + 2 IGF-1 (IGF1) [extracellular region]
Outputs: IRS-1 (IRS1) + IGF-1/IGF-1/IGF-1R-alpha/IGF-1R-alpha/IGF-1R-beta/IGF-1R-beta
Where:
  IGF-1R-alpha/IGF-1R-alpha/IGF-1R-beta/IGF-1R-beta/IRS-1 = complex of IRS-1 (IRS1), 4 IGF-1R (IGF1R)
  IGF-1/IGF-1/IGF-1R-alpha/IGF-1R-alpha/IGF-1R-beta/IGF-1R-beta = complex of 4 IGF-1R (IGF1R), 2 IGF-1 (IGF1)
Followed by: step 2, step 7

(2)
Inputs: PI3K
Outputs: PI3K {active}
Enzyme or catalyst: IRS-1 (IRS1)
Where:
  PI3K = complex of PI3K regulatory subunit polypeptide 1 (PIK3R1), phosphatidylinositol-4,5-bisphosphate 3-kinase (PIK3CA)
  PI3K {active} = complex of PI3K regulatory subunit polypeptide 1 (PIK3R1), phosphatidylinositol-4,5-bisphosphate 3-kinase (PIK3CA)
Followed by: step 3

(3)
Inputs: PIP2
Outputs: PIP3
Enzyme or catalyst: PI3K {active}
Followed by: step 4

(4)
Inputs: PDK-1 (PDPK1)
Outputs: PDK-1 (PDPK1) {active}
Enzyme or catalyst: PIP3
Followed by: step 5

(5)
Inputs: AKT (AKT1)
Outputs: AKT (AKT1) {active}
Enzyme or catalyst: PDK-1 (PDPK1) {active}
Followed by: step 6, cell survival

(6)
Inputs: SOD/catalase
Outputs: SOD/catalase {inactive}
Enzyme or catalyst: AKT (AKT1) {active}
Where:
  SOD/catalase = complex of SOD, caperase (CAT)
  SOD = any of superoxide dismutase 2 (SOD2), superoxide dismutase 1 (SOD1), superoxide dismutase 3 (SOD3)
  SOD/catalase {inactive} = complex of SOD, caperase (CAT)

(7)
Inputs: SHC/GRB2/SOS-1
Outputs: SHC/GRB2/SOS-1 {active}
Enzyme or catalyst: IGF-1/IGF-1/IGF-1R-alpha/IGF-1R-alpha/IGF-1R-beta/IGF-1R-beta
Where:
  SHC/GRB2/SOS-1 = complex of GRB2, SHC (SHC1), Sos1
  SHC/GRB2/SOS-1 {active} = complex of GRB2, SHC (SHC1), Sos1
Followed by: step 8, superoxide release

(8)
Inputs: RAS (HRAS) + gtp
Outputs: RAS (HRAS) {active} + guanosine diphosphate
Enzyme or catalyst: SHC/GRB2/SOS-1 {active}

(9)
Inputs: FKHRL1 (FOXO3)
Outputs: FKHRL1 (FOXO3) {inactive}
Enzyme or catalyst: ROS

Participating genes (16): AKT1, CAT, FOXO3, GRB2, HRAS, IGF1, IGF1R, IRS1, PDPK1, PIK3CA, PIK3R1, SHC1, SOD1, SOD2, SOD3, SOS1